Candidate Homo sapiens genes, from OCR of the figure and alias matching: NLRP3, CASP1, GSDMD, CASP4, CASP5

Caption: Pyroptotic osteocytes promote osteoclastogenesis. Osteocytes undergo pyroptosis by either canonical pathway or noncanonical pathway, both of which lead to the activation of GSDMD. GSDMD form pores in cell membrane, leading to cell membrane rupture and cell death. Pyroptotic osteocytes release pro-inflammatory cytokines, which act on immune cells to trigger the immune response and secretion of pro-osteoclastogenic cytokines. Additionally, pyroptotic osteocytes might release cellular contents (i.e. DAMPs) and thereby trigger the osteoclastogenesis. DAMPs, damage associated molecule patterns; PAMPs, pathogen-associated molecular patterns; PRRs, pattern recognition receptors; NLRP3, nucleotide-binding oligomerization domain-like receptor family pyrin domain containing 3; ASC, apoptosis-associated speck-like protein containing a CARD; casp, caspase; IL, interleukin; LPS, lipopolysaccharides; GSDMD, gasdermin D; RANKL, receptor activator of nuclear factor-kappa B ligand
Paper: From death to birth: how osteocyte death promotes osteoclast formation. Weijie Zhao, et al. Front Immunol. 2025;16(NA). PMC11955613, F5
Pathway figure: Pyroptotic osteocytes promote osteoclastogenesis
